# Hemoglobin subunits
Organism: Homo sapiens
Source: HGNC, mainclass

Members (9):
- HBA2, HBB, HBD, HBE1, HBG1, HBG2, HBM, HBQ1, HBZ